MCRIP1 (Homo sapiens): relations recorded in Comparative Toxicogenomics Database

MCRIP1 is affected by FR900359 [PMID 37730182]; N(alpha)-methyl-L-tryptophan [PMID 31054353]; Resveratrol [PMID 23557933]; aristolochic acid A [PMID 33212167]; benzo[a]pyrene [PMID 27901495]; bisphenol A [PMID 25047013, 25181051, 30816183, 32145629]; cadmium atom [PMID 35301059]; doxorubicin [PMID 29803840]; ivermectin [PMID 32959892]; paracetamol [PMID 29067470, 33387578]; perfluorohexanesulfonic acid [PMID 25812627]; perfluorononanoic acid [PMID 25812627]; perfluorooctane-1-sulfonic acid [PMID 25812627]; perfluorooctanoic acid [PMID 25812627]; sodium arsenite [PMID 34032870, 36209798]; thapsigargin [PMID 22378314]; tunicamycin [PMID 22378314]; valproic acid [PMID 29154799].